Complex: Dynein-1 complex, variant 6
Organism: Homo sapiens
Complex Portal accession: CPX-26372
Assembly: Heterododecamer

Multi-protein molecular motor. Dynein-1 is one of three major classes of dynein, which share a conserved motor domain that couples ATP hydrolysis with conformational changes to power intracellular retrograde movement of cargoes including vesicles and organelles along microtubules within the cytoplasm. Depletion of DYNC1LI1 present in this complex is thought to reduce dynein-1 binding to spindle assembly checkpoint proteins which ensure correct orientation of sister chromatids needed for the proper segregation during anaphase. Mutations in DYNC1H1 have been implicated in neurological disorders including an axonal form of Charcot-Marie-Tooth disease.

Properties: Roughly around 1.4MDa, Dynein-1 is composed of 12 copies of six different proteins in humans. Dynein-1 is typically composed of three types of light chains (LC) commonly shared between dyneins, and three chains specific to dynein-1, which includes the force-generating motor-domain-containing heavy chains DYNC1H1 with a ring of six ATPases associated with diverse cellular activities (AAA+) modules. The other components arise from a pool of two LC-intermediates, DYNC1LI1/2, four LCs DYNLRB1/2, DYNLL1/2, DYNLT1/3, and two different intermediate chains (ICs), DYNC1I1 and DYNC1I2. The Light ICs serve as a major binding interface for cargo-adaptor proteins, the ICs interact with dynactin (CPX-26352) while the LCs are reported to bind to distinct cargo protein subsets to create diversity in cargo-dynein interactions.

Gene Ontology: positive regulation of intracellular transport (GO:0032388); positive regulation of mitotic cell cycle spindle assembly checkpoint (GO:0090267); male germ cell nucleus (GO:0001673); cytoskeletal motor activity (GO:0003774); microtubule binding (GO:0008017); cytoplasmic dynein complex (GO:0005868)

Components:
DYNC1I1 (Cytoplasmic dynein 1 intermediate chain 1, UniProt O14576), 2 copies
DYNLL1 (Dynein light chain 1, cytoplasmic, UniProt P63167), 2 copies
DYNLT1 (Dynein light chain Tctex-type 1, UniProt P63172), 2 copies
DYNC1H1 (Cytoplasmic dynein 1 heavy chain 1, UniProt Q14204), 2 copies
DYNLRB2 (Dynein light chain roadblock-type 2, UniProt Q8TF09), 2 copies
DYNC1LI1 (Cytoplasmic dynein 1 light intermediate chain 1, UniProt Q9Y6G9), 2 copies

Disease: CHARCOT-MARIE-TOOTH DISEASE, AXONAL, TYPE 2O [MIM:614228; MONDO:0018993]: An axonal form of Charcot-Marie-Tooth disease, a disorder of the peripheral nervous system, characterized by progressive weakness and atrophy, initially of the peroneal muscles and later of the distal muscles of the arms. Charcot-Marie-Tooth disease is classified in two main groups on the basis of electrophysiologic properties and histopathology: primary peripheral demyelinating neuropathies (designated CMT1 when they are dominantly inherited) and primary peripheral axonal neuropathies (CMT2). Neuropathies of the CMT2 group are characterized by signs of axonal degeneration in the absence of obvious myelin alterations, normal or slightly reduced nerve conduction velocities, and progressive distal muscle weakness and atrophy.
PDB structures: 5OWO, 6F1V
Evidence: biological system reconstruction evidence based on paralogy evidence used in manual assertion (ECO:0005546)
References: PMID 19229290, PMID 24986880, PMID 33957056, PMID 30016153, PMID 35006274, PMID 36973253